Reaction: bacterioruberin = monoanhydrobacterioruberin + H2O
Mass and charge balanced.
Compounds:
- bacterioruberin (MNXM148097; chebi:49388), C50H76O4, charge 0, SMILES CC(/C=C/C=C(C)/C=C/C=C(C)/C=C/[C@H](CCC(C)(C)O)C(C)(C)O)=C\C=C\C=C(C)\C=C\C=C(C)\C=C\C=C(C)\C=C\[C@H](CCC(C)(C)O)C(C)(C)O
- monoanhydrobacterioruberin (MNXM148357; chebi:87122), C50H74O3, charge 0, SMILES CC(C)=CC[C@@H](/C=C/C(C)=C/C=C/C(C)=C/C=C/C(C)=C/C=C/C=C(C)/C=C/C=C(C)/C=C/C=C(C)/C=C/[C@H](CCC(C)(C)O)C(C)(C)O)C(C)(C)O
- H2O (WATER; mnx:WATER), H2O, charge 0, SMILES [H]O[H]

The same reaction in each source database:
- KEGG: Bacterioruberin <=> Monoanhydrobacterioruberin + H2O
- MetaCyc: bacterioruberin <= monoanhydrobacterioruberin + H2O
- Rhea: bacterioruberin = monoanhydrobacterioruberin + H2O
- ModelSEED: (2S,2'S)-2,2'-bis(3-hydroxy-3-methylbutyl)-3,4,3',4'-tetradehydro-1,2,1',2'-tetrahydro-y,y-carotene-1,1'-diol = H2O + monoanhydrobacterioruberin

Names: bisanhydrobacterioruberin hydratase
EC numbers: 4.2.1.161 (bisanhydrobacterioruberin hydratase)
Source identifiers: KEGG R12711, MetaCyc RXN-16709, Rhea 47268, ModelSEED rxn40691
MetaNetX MNXR120312
